Drug: Gemeprost (JAN/USAN/INN)
KEGG drug D02073
Also called: Preglandin (TN)

Properties:
  Formula: C23H38O5
  Exact mass: 394.2719
  Mol weight: 394.54

Efficacy:
  Oxytocic, Prostaglandin E1 receptor agonist

Targets:
  PTGER1

Pathways of the targets:
  Calcium signaling pathway (hsa04020)
  Neuroactive ligand-receptor interaction (hsa04080)

Class:
  Hormonal agent
  DG01961  Prostaglandin derivative
  DG01611  Prostaglandin E1 derivative

Classification:
  Anatomical Therapeutic Chemical (ATC) classification > G GENITO URINARY SYSTEM AND SEX HORMONES > G02 OTHER GYNECOLOGICALS > G02A UTEROTONICS > G02AD Prostaglandins > G02AD03 Gemeprost
  Therapeutic category of drugs in Japan > 2  Agents affecting individual organs > 24  Hormones > 249  Miscellaneous > 2499  Others
  Drug groups > Hormonal agent > DG01961  Prostaglandin derivative > DG01611  Prostaglandin E1 derivative
  Target-based classification of drugs > G Protein-coupled receptors > Rhodopsin family > Prostaglandin > PTGER1

Comment:
  Prostaglandin derivative
  Therapeutic category: 2499
  ATC code: G02AD03
  Product: D02073<JP>

Cross-references:
  CAS: 64318-79-2
  PubChem: 7849135
  LigandBox: D02073
  NIKKAJI: J3.207G
